Relations of Homo sapiens CTNNBL1 in Comparative Toxicogenomics Database, through Pathway Commons
Gene-to-gene relations here were derived automatically, often by joining two papers through a shared chemical. They need not mean that one gene acts on the other.

CTNNBL1 has its expression controlled by FGF2 [PMID 37664457]; INS [PMID 28628672].
CTNNBL1 is affected by 1-chloro-2,4-dinitrobenzene; 2,4,6-tribromophenol [PMID 31675489]; 2,4-dibromophenyl 2,4,6-tribromophenyl ether [PMID 31675489]; 2-amino-14,16-dimethyloctadecan-3-ol [PMID 32044396]; 3,3',5,5'-tetrabromobisphenol A [PMID 31675489]; 3-isobutyl-1-methyl-7H-xanthine [PMID 28628672]; FR900359 [PMID 37730182]; Resveratrol [PMID 23557933]; Selenium [PMID 19244175]; Vitamin E [PMID 19244175]; atrazine [PMID 22378314]; benzo[a]pyrene [PMID 27901495]; bisphenol A [PMID 31629898, 31675489]; bisphenol F [PMID 28628672]; cadmium dichloride [PMID 24527689]; decabromodiphenyl ether [PMID 31675489]; dexamethasone [PMID 28628672]; indometacin [PMID 28628672]; ivermectin [PMID 32959892]; lead(0) [PMID 19921347]; paracetamol [PMID 26690555]; phenol red [PMID 31629898]; temozolomide [PMID 31758290]; valproic acid [PMID 25979313, 29154799].